Operon: yydF to yydJ operon
Species: Bacillus subtilis 168
Database: SubtiWiki

Genes in order:
1. yydF
2. yydG
3. yydH
4. yydI
5. yydJ
